Text mining of the figure suggests these Homo sapiens genes: TRPV1, SET, TRPV4, OSR1

Caption: The dual-feedback control system that maintains hydrostatic pressure in the lens. Lens surface pressure (pset) is maintained by the competing activities of the two arms of a dual-feedback system that regulate ion transporters that control the intracellular osmolarity of cells at the lens surface. Increases in pressure (Dpi), hypoosmotic stress, increased zonular tension, or the TRPV4 agonist GSK1016790A (GSK), all work via TRPV4 to activate a signaling pathway that involves the release of ATP via hemichannel, the subsequent activation of purinergic P2Y receptors, and the Src family of protein tyrosine kinases (SFK) to increase the activity of the Na+/K- ATPase and decrease lens pressure. Decreases in pressure (Dpi), hyperosmotic stress, decreased zonular tension or the TRPV1 agonist capsaicin all work via TRPV1 to activate the extracellular signal-regulated kinase 1/2 (ERK1/2), phosphatidylinositol 3-kinase (PI3K/Akt) and the WNK (Kinase with no lysine (K)), and SPAK (Ste20-related proline-alanine-rich kinase)/OSR1(oxidative stress-responsive kinase-1) signaling pathway to directly activate the sodium potassium dichloride cotransporter (NKCC) and to eventually reduce the decrease in the activity of the Na+/K- ATPase to effect an increase in surface pressure. This scheme is based on earlier model [,].
Paper: Regulation of the Membrane Trafficking of the Mechanosensitive Ion Channels TRPV1 and TRPV4 by Zonular Tension, Osmotic Stress and Activators in the Mouse Lens. Yosuke Nakazawa, et al. Int J Mol Sci. 2021 Dec;22(23):12658. PMC8657824, F1
Pathway figure: The Membrane Trafficking of the Mechanosensitive Ion Channels TRPV1 and TRPV4 by Zonular Tension, Osmotic Stress and Activators in the Mouse Lens
